Candidate Homo sapiens genes, from OCR of the figure and alias matching: CYP7A1, FGF4, FGF19

Caption: Bile acid signalling within the enterocyte. Bile acids are formed from the breakdown of cholesterol via the CYP7A1 enzyme. Bile acids are then transported from the liver through the bile salt export pump (BSEP). They will then travel via the biliary tree to the gallbladder for storage. After a meal, bile acids are then ejected into the small intestine where they are actively absorbed into the brush border of the terminal ileal epithelial cell through the apical bile acid transporter (ASBT). In the cytoplasm of the enterocyte, bile acids bind to the ileal bile acid binding protein (IBABP) and then are excreted via the basolateral heterodimeric protein OST alpha and beta. Bile acids enter the portal venous circulation and return to the liver via the Na+-taurocholate polypeptide (NTCP). In the enterocyte and hepatocyte, bile acids will bind to FXR-activating FGF19 and SHP. These proteins will then travel to the liver to create a negative feedback pathway and inhibit further bile acid synthesis (image created by https://www.biorender.com).
Paper: Bile Acids and the Microbiome: Making Sense of This Dynamic Relationship in Their Role and Management in Crohn's Disease. Aditi Kumar, et al. Can J Gastroenterol Hepatol. 2022;2022:8416578. PMC8964223, F3
Pathway figure: Bile Acids and the Microbiome: Making Sense of This Dynamic Relationship in Their Role and Management in Crohn's Disease
